Pathway figure: Elimination of the Unnecessary: Intra- and Extracellular Signaling by Anionic Phospholipids
Paper: Elimination of the Unnecessary: Intra- and Extracellular Signaling by Anionic Phospholipids. Valerian E. Kagan, et al. Biochem Biophys Res Commun. ;482(3):482-490. PMC5319735, F2

Caption: Intra- or extracellular signaling by CL is triggered by its externalization to the mitochondrial surface. Intracellular CL: In healthy cells, CL is exclusively localized in the inner mitochondrial membrane (IMM) specifically on the inner leaflet of the IMM that faces the matrix. Damage to the mitochondria results in loss of this asymmetry and movement of the lipid to the outer leaflet of the IMM, to the inner leaflet of the outer mitochondrial membrane (OMM), and finally to the outer leaflet of the OMM. Additionally, oxidative stress results in peroxidation of oxidizable CL (having polyunsaturaed acyl chains) by cytochrome c, to produce CLox, which may also be presented at the mitochondrial surface as a damage signal. Once at the mitochondrial surface, CL in the presence of cytoplasmic LC3, signals clearance of the damaged organelle by mitophagy, thereby restoring intracellular homeostasis. Under pathological conditions, such as presence of intracellular pathogens or presence of intracellular pathogen associated molecular patterns (PAMPs) like lipopolysaccharide (LPS), mitochondrial CL and/or CLox promotes activation of the NLRP3 dependent inflammasome pathway that directs cell death by pyroptosis. Extracellular CL: Mitochondria released following cell damage provide human CL (hCL) as a source of extracellular damage associated molecular patterns (DAMPs), which challenge host cells, including professional phagocytes. Similarly, infections challenge these cells with bacterial CL (bCL) and LPS. Both hCL and bCL signal engulfment of mitochondrial and bacterial membranes by professional phagocytes for subsequent degradation in lysosomes. hCL and bCL also interfere with binding of LPS to MD2, thereby attenuating Toll-like receptor (TLR)-4 dependent inflammatory cytokine production. The attenuation of cytokine response and phagocytic clearance both contribute to restoration of homeostasis.
